aspartate 4-decarboxylase
Rhea reaction RHEA:12621

Enzyme classification: EC 4.1.1.12, aspartate 4-decarboxylase
Equation: L-aspartate + H(+) = L-alanine + CO2
Left side:
- L-aspartate [L-aspartate(1−)]: CHEBI:29991; formula C4H6NO4, charge -1; SMILES [NH3+][C@@H](CC(=O)[O-])C(=O)[O-]
- H(+) [hydron]: CHEBI:15378; formula H, charge 1; SMILES [H+]
Right side:
- L-alanine [L-alanine zwitterion]: CHEBI:57972; formula C3H7NO2, charge 0; SMILES C[C@H]([NH3+])C(=O)[O-]
- CO2 [carbon dioxide]: CHEBI:16526; formula CO2, charge 0; SMILES O=C=O
Reaction SMILES (left to right): [NH3+][C@@H](CC(=O)[O-])C(=O)[O-].[H+]>>C[C@H]([NH3+])C(=O)[O-].O=C=O
Status: approved, chemically balanced.
Gene Ontology function: GO:0047688 aspartate 4-decarboxylase activity
Cross-references: MetaCyc ASPARTATE-4-DECARBOXYLASE-RXN; KEGG R00397
Comment: Published in: "Cloning, expression and characterization of L-aspartate - decarboxylase gene from Alcaligenes faecalis CCRC 11585." Chen C.-C., Chou T.-L., Lee C.-Y. J. Ind. Microbiol. Biotechnol. 25:132-140(2000)

Enzymes curated in Swiss-Prot (2 proteins, 2 organisms):
- Comamonas testosteroni (Pseudomonas testosteroni): asD, Bifunctional aspartate aminotransferase and L-aspartate beta-decarboxylase (Q93QX0; experimental; PMID:19368885)
- Pseudomonas sp: asD, Bifunctional aspartate aminotransferase and L-aspartate beta-decarboxylase (Q53IZ1; experimental; PMID:16847601, PMID:19368885)

Literature: PMID:4005219, PMID:7037785, PMID:16847601, PMID:19129626, PMID:19368885
